FABP5P3 (Homo sapiens): relations recorded in Comparative Toxicogenomics Database
Pathway Commons computed the links between genes from records about chemicals. Many just mean that two genes share a chemical or a treatment in the cited papers.

FABP5P3 is affected by CGP 52608 [PMID 28238834]; aflatoxin B1 [PMID 27153756]; bisphenol F [PMID 31601247]; fulvestrant [PMID 31601247]; sodium arsenite [PMID 34032870]; valproic acid [PMID 29154799].
FABP5P3 is in a complex with RORA.